2-12:0-lysoPG (cpd26445) in ModelSEED biochemistry

formula C18H36O9P, charge -1, mass 428.0; SMILES CCCCCCCCCCCC(=O)O[C@H](CO)COP(=O)([O-])OC[C@@H](O)CO; InChIKey NTIFDVWQNKKARU-DLBZAZTESA-M

Synonyms: 2-12:0-lysophosphatidylglycerol

MetaCyc CPD0-2207

Formed in:
- H2O [inside] + ATP [inside] + 2-12:0-lysoPG [inside] => ADP [inside] + Phosphate [inside] + H+ [inside] + 2-12:0-lysoPG [outside] (rxn18347, EC 3.6.3.1)